Reaction: 1 2 diacylglycerol lactis specific (MNXM1091586) + 200 UDP-alpha-D-glucose (MNXM1364019) = Diglucosyl 1 2 diacylglycerol (MNXM1092747) + 200 UDP (MNXM1102128)
Not balanced or not checked.
Compounds:
- 1 2 diacylglycerol lactis specific (MNXM1091586; biggM:12dgr_LLA)
- UDP-alpha-D-glucose (MNXM1364019; chebi:58885), C15H22N2O17P2, charge -2, SMILES O=C1C=CN([C@@H]2O[C@H](COP(=O)([O-])OP(=O)([O-])O[C@H]3O[C@H](CO)[C@@H](O)[C@H](O)[C@H]3O)[C@@H](O)[C@H]2O)C(=O)N1
- Diglucosyl 1 2 diacylglycerol (MNXM1092747; biggM:d12dg_LLA)
- UDP (MNXM1102128; chebi:58223), C9H11N2O12P2, charge -3, SMILES O=C1C=CN([C@@H]2O[C@H](COP(=O)([O-])OP(=O)([O-])[O-])[C@@H](O)[C@H]2O)C(=O)N1

The same reaction in each source database:
- BiGG: 2 H+ + 2 UDP C9H11N2O12P2 + 0.01 Diglucosyl 1 2 diacylglycerol = 2 UDPglucose + 0.01 1 2 diacylglycerol  lactis specific

Names: 1 2 diacylglycerol 3 glucosyltransferase Lactis specific

Source identifiers: BiGG DAGGT_LLA
MetaNetX MNXR155566
